sigG regulon
Mycobacterium tuberculosis H37Rv, Abasy Atlas

Regulator gene: ECF RNA polymerase sigma factor SigG

Activated targets (2):
- sigL, ECF RNA polymerase sigma factor SigL: strong evidence
- sigG, ECF RNA polymerase sigma factor SigG: strong evidence
